Relations of Homo sapiens MFN2 in PhosphoSitePlus, through Pathway Commons

MFN2 has its phosphorylation controlled by MAPK9 [PMID 21712546, 21857030, 22748923, 25159151, 37498743]; PINK1 [PMID 27251275, 34275172, 35646911, 37498743]; PRKACA [PMID 27251275, 34275172, 35646911, 37498743].
MFN2 has its state changed by PINK1 [PMID 19432818, 27251275, 34275172, 35646911, 37498743].